Organism: Homo sapiens

Regulation collected from pathway and interaction resources:
1. Binding partners, no direction known: KRT40 [HuRI, IntAct; PMID 25416956, 32296183]; MDFI [HuRI, IntAct; PMID 25416956, 32296183]; NDEL1 [HuRI, IntAct; PMID 25416956, 32296183]

Intercellular roles and location: intracellular

Target: ZNF844
Identifier: Q08AG5
Protein name: Zinc finger protein 844